Atrazine (part 2 of 2)
Mus musculus, Comparative Toxicogenomics Database, MeSH D001280

- [lard co-treated with Cholesterol co-treated with Sucrose co-treated with Atrazine] results in increased expression of SREBF1 mRNA (PMID 24440342)
- Lycopene affects the reaction [Atrazine affects the expression of TLR4 mRNA] (PMID 36216167)
- Lycopene inhibits the reaction [Atrazine results in increased expression of TNF mRNA] (PMID 36216167)
- Lycopene inhibits the reaction [Atrazine results in increased expression of TNF protein] (PMID 36216167)
- Curcumin inhibits the reaction [Atrazine results in increased expression of TP53 mRNA] (PMID 38301994)
- Curcumin inhibits the reaction [Atrazine results in increased expression of TP53 protein] (PMID 38301994)
- Lycopene inhibits the reaction [Atrazine results in increased expression of TRAF6 mRNA] (PMID 36216167)
- Lycopene inhibits the reaction [Atrazine results in increased expression of TRAF6 protein] (PMID 36216167)
- Lycopene affects the reaction [Atrazine affects the expression of TXN1 mRNA] (PMID 36216167)
- Lycopene inhibits the reaction [Atrazine results in decreased expression of TXN2 mRNA] (PMID 36216167)
- Melatonin inhibits the reaction [Atrazine affects the splicing of XBP1] (PMID 25259610)

Effects on cell and tissue processes:
- Atrazine results in decreased 3',5'-cyclic-AMP phosphodiesterase activity, in Leydig Cells, Cell Line (PMID 26377646)
- Atrazine affects adult behavior (PMID 24913803)
- Atrazine affects alkaloid metabolic process, in Liver (PMID 33485040)
- [Atrazine affects alkaloid metabolic process] which results in increased abundance of neferine, in Liver (PMID 33485040)
- Atrazine results in increased apoptotic process, in Testis (PMID 33766575)
- Atrazine results in increased apoptotic process, in Hepatocytes (PMID 33485040)
- Atrazine results in increased autophagosome, in Kidney (PMID 30360616)
- Lycopene inhibits the reaction [Atrazine results in increased autophagosome], in Kidney (PMID 30360616)
- Atrazine affects calcium ion homeostasis, in Spleen, Blood Cells (PMID 27957240)
- [Atrazine affects calcium ion homeostasis] which results in decreased abundance of Calcium, in Kidney (PMID 33960999)
- Atrazine results in decreased calcium ion homeostasis, in Liver (PMID 26476475)
- Atrazine results in decreased calcium ion homeostasis, in Heart (PMID 27112537)
- [Atrazine results in decreased calcium ion homeostasis] which results in increased abundance of Calcium, in Liver (PMID 26476475)
- [Atrazine results in decreased calcium ion homeostasis] which results in increased abundance of Calcium, in Heart (PMID 27112537)
- Lycopene inhibits the reaction [Atrazine results in decreased calcium ion homeostasis], in Liver (PMID 26476475)
- Lycopene inhibits the reaction [Atrazine results in decreased calcium ion homeostasis], in Heart (PMID 27112537)
- Lycopene inhibits the reaction [[Atrazine results in decreased calcium ion homeostasis] which results in increased abundance of Calcium], in Liver (PMID 26476475)
- Lycopene inhibits the reaction [[Atrazine results in decreased calcium ion homeostasis] which results in increased abundance of Calcium], in Heart (PMID 27112537)
- Atrazine promotes the reaction [CGB3 protein results in increased cAMP biosynthetic process], in Leydig Cells, Cell Line (PMID 26377646)
- Atrazine promotes the reaction [Colforsin results in increased cAMP biosynthetic process], in Leydig Cells, Cell Line (PMID 26377646)
- [Atrazine results in increased cAMP biosynthetic process] which results in increased negative regulation of CD4-positive, alpha-beta T cell proliferation, in CD4-Positive T-Lymphocytes (PMID 25433234)
- [Atrazine results in increased cAMP biosynthetic process] which results in increased negative regulation of type II interferon production, in CD4-Positive T-Lymphocytes (PMID 25433234)
- Atrazine affects carbohydrate metabolic process, in Liver (PMID 33485040)
- [Atrazine affects carbohydrate metabolic process] which results in decreased abundance of galactaric acid, in Liver (PMID 33485040)
- Atrazine affects catechol-containing compound metabolic process, in Liver (PMID 33485040)
- [Atrazine affects catechol-containing compound metabolic process] which results in decreased abundance of 4-nitrocatechol, in Liver (PMID 33485040)
- Atrazine results in increased cell population proliferation, in Prostate, Cell Line, Tumor (PMID 26984284)
- Atrazine results in decreased cellular metabolic process, in Leydig Cells, Cells, Cultured (PMID 33766575)
- Atrazine results in increased cellular response to DNA damage stimulus, in Spleen, Blood Cells (PMID 27957240)
- [Atrazine affects chloride ion homeostasis] which results in increased abundance of Chlorides, in Kidney (PMID 33960999)
- Lycopene inhibits the reaction [[Atrazine affects chloride ion homeostasis] which results in increased abundance of Chlorides], in Kidney (PMID 33960999)
- Atrazine affects choline metabolic process, in Liver (PMID 33485040)
- [Atrazine affects choline metabolic process] which results in increased abundance of 4-hydroxybenzoylcholine, in Liver (PMID 33485040)
- Atrazine affects cysteine metabolic process, in Liver (PMID 33485040)
- [Atrazine affects cysteine metabolic process] which results in increased abundance of Cystine, in Liver (PMID 33485040)
- Atrazine affects cytokine production involved in immune response, in Spleen (PMID 30629250)
- Atrazine results in increased detection of oxidative stress, in Cerebrum (PMID 36216167)
- Atrazine results in increased detection of oxidative stress, in Microglia, Cell Line, Transformed (PMID 34624533)
- [Atrazine results in increased detection of oxidative stress] which results in increased abundance of Malondialdehyde, in Cerebrum (PMID 36216167)
- [Atrazine results in increased detection of oxidative stress] which results in increased abundance of Nitric Oxide, in Microglia, Cell Line, Transformed (PMID 34624533)
- Lycopene inhibits the reaction [[Atrazine results in increased detection of oxidative stress] which results in increased abundance of Malondialdehyde], in Cerebrum (PMID 36216167)
- Atrazine affects dopamine biosynthetic process, in Neostriatum (PMID 24913803)
- Atrazine results in decreased double-strand break repair involved in meiotic recombination, in Testis (PMID 26518232)
- Atrazine affects exploration behavior (PMID 24913803)
- Atrazine affects galactose metabolic process, in Liver (PMID 33485040)
- [Atrazine affects galactose metabolic process] which results in increased abundance of Galactitol, in Liver (PMID 33485040)
- Atrazine affects glucuronate metabolic process, in Liver (PMID 33485040)
- [Atrazine affects glucuronate metabolic process] which results in decreased abundance of Alginic Acid, in Liver (PMID 33485040)
- Atrazine results in decreased glutathione biosynthetic process, in Serum (PMID 24632104, 27957240)
- Atrazine affects glutathione metabolic process, in Cerebrum (PMID 36216167)
- [Atrazine affects glutathione metabolic process] which results in decreased abundance of Glutathione, in Cerebrum (PMID 36216167)
- Lycopene inhibits the reaction [[Atrazine affects glutathione metabolic process] which results in decreased abundance of Glutathione], in Cerebrum (PMID 36216167)
- Atrazine results in decreased glutathione peroxidase activity, in Kidney (PMID 30360616)
- Atrazine results in decreased glutathione peroxidase activity, in Cerebrum (PMID 36216167)
- Lycopene inhibits the reaction [Atrazine results in decreased glutathione peroxidase activity], in Kidney (PMID 30360616)
- Lycopene inhibits the reaction [Atrazine results in decreased glutathione peroxidase activity], in Cerebrum (PMID 36216167)
- Atrazine results in increased glutathione transferase activity, in Kidney (PMID 30360616)
- Lycopene inhibits the reaction [Atrazine results in increased glutathione transferase activity], in Kidney (PMID 30360616)
- Atrazine results in increased heterochromatin formation, in Testis (PMID 26518232)
- Atrazine affects histone H3-K4 trimethylation, in Testis (PMID 26518232)
- Atrazine results in decreased histone H3-K4 trimethylation, in Testis (PMID 27655631)
- Atrazine affects hydrogen peroxide metabolic process, in Kidney (PMID 30360616)
- Atrazine affects hydrogen peroxide metabolic process, in Cerebrum (PMID 36216167)
- [Atrazine affects hydrogen peroxide metabolic process] which results in increased abundance of Hydrogen Peroxide, in Kidney (PMID 30360616)
- [Atrazine affects hydrogen peroxide metabolic process] which results in increased abundance of Hydrogen Peroxide, in Cerebrum (PMID 36216167)
- Lycopene inhibits the reaction [[Atrazine affects hydrogen peroxide metabolic process] which results in increased abundance of Hydrogen Peroxide], in Kidney (PMID 30360616)
- Lycopene inhibits the reaction [[Atrazine affects hydrogen peroxide metabolic process] which results in increased abundance of Hydrogen Peroxide], in Cerebrum (PMID 36216167)
- Atrazine affects immunoglobulin production involved in immunoglobulin-mediated immune response, in Serum (PMID 30629250)
- Atrazine affects indole metabolic process, in Liver (PMID 33485040)
- [Atrazine affects indole metabolic process] which results in increased abundance of indoxyl, in Liver (PMID 33485040)
- Atrazine results in increased inflammatory response, in Cerebrum (PMID 36216167)
- Atrazine results in increased inflammatory response, in Cerebral Cortex (PMID 36216167)
- Atrazine results in increased inflammatory response, in CA1 Region, Hippocampal (PMID 36216167)
- Atrazine results in increased inflammatory response, in CA3 Region, Hippocampal (PMID 36216167)
- Atrazine results in increased inflammatory response, in Corpus Striatum (PMID 36216167)
- [Atrazine results in increased inflammatory response] which results in increased lymphocyte migration, in Cerebrum (PMID 36216167)
- [Atrazine results in increased inflammatory response] which results in increased lymphocyte migration, in Cerebral Cortex (PMID 36216167)
- [Atrazine results in increased inflammatory response] which results in increased lymphocyte migration, in CA1 Region, Hippocampal (PMID 36216167)
- [Atrazine results in increased inflammatory response] which results in increased lymphocyte migration, in CA3 Region, Hippocampal (PMID 36216167)
- [Atrazine results in increased inflammatory response] which results in increased lymphocyte migration, in Corpus Striatum (PMID 36216167)
- Lycopene inhibits the reaction [[Atrazine results in increased inflammatory response] which results in increased lymphocyte migration], in Cerebrum (PMID 36216167)
- Lycopene inhibits the reaction [[Atrazine results in increased inflammatory response] which results in increased lymphocyte migration], in Cerebral Cortex (PMID 36216167)
- Lycopene inhibits the reaction [[Atrazine results in increased inflammatory response] which results in increased lymphocyte migration], in CA1 Region, Hippocampal (PMID 36216167)
- Lycopene inhibits the reaction [[Atrazine results in increased inflammatory response] which results in increased lymphocyte migration], in CA3 Region, Hippocampal (PMID 36216167)
- Lycopene inhibits the reaction [[Atrazine results in increased inflammatory response] which results in increased lymphocyte migration], in Corpus Striatum (PMID 36216167)
- Atrazine affects lipid catabolic process, in Kidney (PMID 30360616)
- [Atrazine affects lipid catabolic process] which results in increased abundance of Malondialdehyde, in Kidney (PMID 30360616)
- Lycopene inhibits the reaction [[Atrazine affects lipid catabolic process] which results in increased abundance of Malondialdehyde], in Kidney (PMID 30360616)
- Atrazine affects lipid metabolic process, in Liver (PMID 33485040)
- [Atrazine affects lipid metabolic process] which results in increased abundance of 6-dehydrogingerdione, in Liver (PMID 33485040)
- [Atrazine affects magnesium ion homeostasis] which results in increased abundance of Magnesium, in Kidney (PMID 33960999)
- Atrazine results in decreased magnesium ion homeostasis, in Heart (PMID 27112537)
- [Atrazine results in decreased magnesium ion homeostasis] which results in increased abundance of Magnesium, in Heart (PMID 27112537)
- Lycopene inhibits the reaction [[Atrazine affects magnesium ion homeostasis] which results in increased abundance of Magnesium], in Kidney (PMID 33960999)
- Lycopene inhibits the reaction [Atrazine results in decreased magnesium ion homeostasis], in Heart (PMID 27112537)
- Lycopene inhibits the reaction [[Atrazine results in decreased magnesium ion homeostasis] which results in increased abundance of Magnesium], in Heart (PMID 27112537)
- Atrazine results in decreased male genitalia morphogenesis, in Penis (PMID 33463082)
- Atrazine results in decreased male gonad development, in Testis (PMID 33463082)
- Atrazine affects male meiotic nuclear division, in Testis (PMID 27655631)
- Atrazine results in decreased mitochondrion organization, in Kidney (PMID 30360616)
- Atrazine results in decreased mitochondrion organization, in Cerebrum, Mitochondria (PMID 36216167)
- Lycopene inhibits the reaction [Atrazine results in decreased mitochondrion organization], in Kidney (PMID 30360616)
- Lycopene inhibits the reaction [Atrazine results in decreased mitochondrion organization], in Cerebrum, Mitochondria (PMID 36216167)
- Atrazine results in decreased monoatomic cation transmembrane transport, in Liver (PMID 26476475)
- [Atrazine results in decreased monoatomic cation transmembrane transport] which results in decreased transport of Calcium, in Liver (PMID 26476475)
- [Atrazine results in decreased monoatomic cation transmembrane transport] which results in decreased transport of Magnesium, in Liver (PMID 26476475)
- Lycopene inhibits the reaction [Atrazine results in decreased monoatomic cation transmembrane transport], in Liver (PMID 26476475)
- Lycopene inhibits the reaction [[Atrazine results in decreased monoatomic cation transmembrane transport] which results in decreased transport of Calcium], in Liver (PMID 26476475)
- Lycopene inhibits the reaction [[Atrazine results in decreased monoatomic cation transmembrane transport] which results in decreased transport of Magnesium], in Liver (PMID 26476475)
- Atrazine results in increased negative regulation of CD4-positive, alpha-beta T cell proliferation, in CD4-Positive T-Lymphocytes (PMID 25433234)
- Acetylcysteine inhibits the reaction [Atrazine results in increased negative regulation of cell cycle], in Kidney, Epithelial Cells, Cell Line, Transformed (PMID 38301994)
- Atrazine results in increased negative regulation of cell cycle, in Kidney, Epithelial Cells, Cell Line, Transformed (PMID 38301994)
- Atrazine results in increased negative regulation of type II interferon production, in CD4-Positive T-Lymphocytes (PMID 25433234)
- Atrazine affects nucleotide metabolic process, in Liver (PMID 33485040)
- [Atrazine affects nucleotide metabolic process] which results in increased abundance of Uridine Diphosphate, in Liver (PMID 33485040)
- Atrazine affects ornithine metabolic process, in Liver (PMID 33485040)
- [Atrazine affects ornithine metabolic process] which results in decreased abundance of Ornithine, in Liver (PMID 33485040)
- Atrazine results in increased oxygen binding, in Microsomes, Liver (PMID 26775023)
- Lycopene inhibits the reaction [Atrazine results in increased oxygen binding], in Microsomes, Liver (PMID 26775023)
- Atrazine results in increased positive regulation of apoptotic process, in Testis (PMID 26518232)
- Atrazine results in increased positive regulation of apoptotic process, in Spleen (PMID 25259610)
- Melatonin inhibits the reaction [Atrazine results in increased positive regulation of apoptotic process], in Spleen (PMID 25259610)
- Atrazine results in decreased positive regulation of ATPase-coupled calcium transmembrane transporter activity, in Liver (PMID 26476475)
- Atrazine results in increased positive regulation of ATPase-coupled calcium transmembrane transporter activity, in Heart (PMID 27112537)
- Lycopene inhibits the reaction [Atrazine results in decreased positive regulation of ATPase-coupled calcium transmembrane transporter activity], in Liver (PMID 26476475)
- Lycopene inhibits the reaction [Atrazine results in increased positive regulation of ATPase-coupled calcium transmembrane transporter activity], in Heart (PMID 27112537)
- Atrazine results in increased positive regulation of CD4-positive, CD25-positive, alpha-beta regulatory T cell differentiation, in CD4-Positive T-Lymphocytes (PMID 25433234)
- Atrazine results in increased positive regulation of cell cycle, in Osteoblasts, Cell Line (PMID 34435054)
- Atrazine results in increased positive regulation of cell population proliferation, in Osteoblasts, Cell Line (PMID 34435054)
- Acetylcysteine inhibits the reaction [Atrazine results in increased positive regulation of hydrogen peroxide biosynthetic process], in Kidney, Epithelial Cells, Cell Line, Transformed (PMID 38301994)
- Atrazine results in increased positive regulation of hydrogen peroxide biosynthetic process, in Serum (PMID 26518232)
- Atrazine results in increased positive regulation of hydrogen peroxide biosynthetic process, in Kidney, Epithelial Cells, Cell Line, Transformed (PMID 38301994)
- Curcumin inhibits the reaction [Atrazine results in increased positive regulation of hydrogen peroxide biosynthetic process], in Kidney, Epithelial Cells, Cell Line, Transformed (PMID 38301994)
- Atrazine results in increased positive regulation of microglial cell activation, in Microglia, Cell Line, Transformed (PMID 26256823)
- [Atrazine results in increased positive regulation of microglial cell activation] which results in increased susceptibility to Atrazine, in Neural Stem Cells, Cell Line, Tumor (PMID 26256823)
- Atrazine results in increased positive regulation of nitric oxide biosynthetic process, in Microglia, Cell Line, Transformed (PMID 26256823)
- Atrazine results in increased positive regulation of P-type sodium:potassium-exchanging transporter activity, in Liver (PMID 26476475)
- Lycopene inhibits the reaction [Atrazine results in increased positive regulation of P-type sodium:potassium-exchanging transporter activity], in Liver (PMID 26476475)
- Acetylcysteine inhibits the reaction [Atrazine results in increased positive regulation of pyroptosis], in Kidney, Epithelial Cells, Cell Line, Transformed (PMID 38301994)
- Atrazine results in increased positive regulation of pyroptosis, in Kidney, Epithelial Cells, Cell Line, Transformed (PMID 38301994)
- Atrazine results in increased positive regulation of reactive oxygen species biosynthetic process, in Microglia, Cell Line, Transformed (PMID 26256823)
- Atrazine results in increased positive regulation of reactive oxygen species biosynthetic process, in Kidney, Epithelial Cells, Cell Line, Transformed (PMID 38301994)
- Atrazine inhibits the reaction [CGB3 protein results in increased positive regulation of testosterone secretion], in Leydig Cells, Cell Line (PMID 26377646)
- Atrazine inhibits the reaction [Colforsin results in increased positive regulation of testosterone secretion], in Leydig Cells, Cell Line (PMID 26377646)
- Atrazine results in decreased positive regulation of testosterone secretion, in Serum (PMID 26518232)
- [Atrazine affects potassium ion homeostasis] which results in decreased abundance of Potassium, in Kidney (PMID 33960999)
- Atrazine results in decreased potassium ion homeostasis, in Serum (PMID 27112537)
- Atrazine results in decreased potassium ion homeostasis, in Heart (PMID 27112537)
- [Atrazine results in decreased potassium ion homeostasis] which results in decreased abundance of Potassium, in Serum (PMID 27112537)
- Lycopene inhibits the reaction [[Atrazine affects potassium ion homeostasis] which results in decreased abundance of Potassium], in Kidney (PMID 33960999)
- Lycopene inhibits the reaction [Atrazine results in decreased potassium ion homeostasis], in Serum (PMID 27112537)
- Lycopene inhibits the reaction [Atrazine results in decreased potassium ion homeostasis], in Heart (PMID 27112537)
- Lycopene inhibits the reaction [[Atrazine results in decreased potassium ion homeostasis] which results in decreased abundance of Potassium], in Serum (PMID 27112537)
- Atrazine affects proline metabolic process, in Liver (PMID 33485040)
- [Atrazine affects proline metabolic process] which results in decreased abundance of nitrosoproline, in Liver (PMID 33485040)
- Atrazine results in increased protein oxidation, in Serum (PMID 27957240)
- [Atrazine affects regulation of ATP-dependent activity] which affects P-type magnesium transporter activity, in Heart (PMID 27112537)
- Lycopene inhibits the reaction [[Atrazine affects regulation of ATP-dependent activity] which affects P-type magnesium transporter activity], in Heart (PMID 27112537)
- Atrazine results in increased reactive oxygen species biosynthetic process, in Spleen, Blood Cells (PMID 27957240)
- Atrazine results in increased reactive oxygen species biosynthetic process, in Osteoblasts, Cell Line (PMID 34435054)
- Atrazine affects reactive oxygen species metabolic process, in Microglia, Cell Line, Transformed (PMID 34624533)
- [Atrazine affects reactive oxygen species metabolic process] which results in increased abundance of Reactive Oxygen Species, in Microglia, Cell Line, Transformed (PMID 34624533)
- Atrazine affects regulation of ATPase-coupled calcium transmembrane transporter activity, in Heart (PMID 27112537)
- Lycopene inhibits the reaction [Atrazine affects regulation of ATPase-coupled calcium transmembrane transporter activity], in Heart (PMID 27112537)
- Atrazine affects regulation of P-type sodium:potassium-exchanging transporter activity, in Heart (PMID 27112537)
- Lycopene inhibits the reaction [Atrazine affects regulation of P-type sodium:potassium-exchanging transporter activity], in Heart (PMID 27112537)
- Atrazine results in decreased regulation of synaptonemal complex assembly, in Testis (PMID 26518232)
- Atrazine inhibits the reaction [CGB3 protein affects regulation of testosterone biosynthetic process], in Leydig Cells, Cell Line (PMID 22461451)
- [Atrazine affects saponin metabolic process] which results in increased abundance of chinenoside V, in Liver (PMID 33485040)
- [Atrazine affects sodium ion homeostasis] which results in increased abundance of Sodium, in Kidney (PMID 33960999)
- Atrazine results in decreased sodium ion homeostasis, in Serum (PMID 27112537)
- [Atrazine results in decreased sodium ion homeostasis] which results in increased abundance of Sodium, in Serum (PMID 27112537)
- Lycopene inhibits the reaction [[Atrazine affects sodium ion homeostasis] which results in increased abundance of Sodium], in Kidney (PMID 33960999)
- Lycopene inhibits the reaction [Atrazine results in decreased sodium ion homeostasis], in Serum (PMID 27112537)
- Lycopene inhibits the reaction [[Atrazine results in decreased sodium ion homeostasis] which results in increased abundance of Sodium], in Serum (PMID 27112537)
- Atrazine affects spermatid development, in Testis (PMID 27655631)
- Atrazine results in decreased spermatocyte division, in Testis (PMID 26518232)
- Atrazine results in decreased spermatogenesis, in Testis (PMID 27655631)
- Atrazine results in decreased superoxide dismutase activity, in Kidney (PMID 30360616)
- Atrazine results in decreased superoxide dismutase activity, in Cerebrum (PMID 36216167)
- Atrazine results in increased superoxide dismutase activity, in Liver (PMID 24632104)
- Lycopene inhibits the reaction [Atrazine results in decreased superoxide dismutase activity], in Kidney (PMID 30360616)
- Lycopene inhibits the reaction [Atrazine results in decreased superoxide dismutase activity], in Cerebrum (PMID 36216167)
- Atrazine affects swimming behavior (PMID 24913803)
- Atrazine affects terpene metabolic process, in Liver (PMID 33485040)
- [Atrazine affects terpene metabolic process] which results in increased abundance of herical, in Liver (PMID 33485040)
- Atrazine affects testosterone biosynthetic process, in Testis (PMID 33766575)
- Atrazine affects testosterone biosynthetic process, in Plasma (PMID 33766575)
- [Atrazine affects testosterone biosynthetic process] which results in decreased abundance of Testosterone, in Testis (PMID 33766575)
- [Atrazine affects testosterone biosynthetic process] which results in decreased abundance of Testosterone, in Plasma (PMID 33766575)
- [Atrazine results in decreased testosterone biosynthetic process] which results in decreased secretion of Testosterone, in Serum (PMID 33463082)
- Atrazine inhibits the reaction [22-hydroxycholesterol results in increased testosterone secretion], in Leydig Cells, Cells, Cultured (PMID 33766575)
- Atrazine inhibits the reaction [Bucladesine results in increased testosterone secretion], in Leydig Cells, Cells, Cultured (PMID 33766575)
- Atrazine affects thiazole metabolic process, in Liver (PMID 33485040)
- [Atrazine affects thiazole metabolic process] which results in decreased abundance of Pramipexole, in Liver (PMID 33485040)
